fenchol biosynthesis I

Source: MetaCyc pathway diagram

Identifier: PWY-6437

Processes:
1. geranyl diphosphate + H2O => diphosphate + (-)-endo-fenchol
   catalysed by: (-)-endo-fenchol cyclase; monoterpene synthase
2. (-)-endo-fenchol => β-fenchene
3. 2 O2 + β-fenchene => β-fenchocamphorone + CO2 + H2O
4. (-)-endo-fenchol => α-fenchene
5. 2 O2 + α-fenchene => α-fenchocamphorone + H2O + CO2
   catalysed by: fenchene dehydrogenase
